L-proline biosynthesis in Streptococcus pyogenes serotype M28 (strain MGAS6180)

Class: Amino-acid biosynthesis

Sub-pathway: L-glutamate 5-semialdehyde from L-glutamate
Step 1 of 2: Glutamate 5-kinase, gene proB (M28_Spy1414), UniProt Q48RY6, EC 2.7.2.11
  L-glutamate + ATP = L-glutamyl 5-phosphate + ADP [RHEA:14877]
  Location: Cytoplasm
  Evidence for the pathway: by sequence model
Step 2 of 2: Gamma-glutamyl phosphate reductase, gene proA (M28_Spy1413), UniProt Q48RY7, EC 1.2.1.41
  L-glutamate 5-semialdehyde + phosphate + NADP(+) = L-glutamyl 5-phosphate + NADPH + H(+) [RHEA:19541]
  Location: Cytoplasm
  Evidence for the pathway: by sequence model
